Category: AF4/FMR2 family
Organism: Homo sapiens
Source: HGNC, mainclass

Members (4):
AFF1, AFF2, AFF3, AFF4